Caption: PepMV infection of tomato affects the citrate cycle and PTGS. A, Graphic representation of the citrate cycle, with intermediate products indicated as blue dots and enzymes in italic type (black = represented, gray = not represented on the tomato GeneChip). Expression data at 4 and 8 DPI (P < 0.05) are plotted using the indicated fold change color scale, with A = the aggressive CH2 isolate and M = the mild CH2 isolate. Expression levels similar to the control are indicated in gray. B, Graphic representation of the PTGS pathway with expression data at 4 and 8 DPI (P < 0.05) plotted using the indicated fold change color scale. Expression levels similar to the control are indicated in gray. HEN, Hua enhancer (RNA methyltransferase); RDR, RNA-dependent RNA polymerase; SDE, silencing defective; SGS, suppressor of gene silencing.
Paper: Differential Tomato Transcriptomic Responses Induced by Pepino Mosaic Virus Isolates with Differential Aggressiveness. Inge M. Hanssen, et al. Plant Physiol. 2011 May;156(1):301-318. PMC3091055, F4
Pathway figure: PepMV infection of tomato affects the citrate cycle and PTGS
